Pathway figure: Proposed EET mechanism of C
Paper: Nonelectroactive clostridium obtains extracellular electron transfer-capability after forming chimera with Geobacter. Xing Liu, et al. ISME Commun. 2024 Jan;4(1). PMC11104457, F1

Caption: The proposed EET mechanism of C.i when cocultured with G.s; C.i catabolized ethanol for the generation of acetaldehyde by ethanol dehydrogenases (ADHs) and further oxidized to acetate by acetaldehyde dehydrogenases (ALDHs), and electrons were released and accumulated as NADH during this process simultaneously; in the coculture, G.s fused its cell with C.i by which the cytochrome-based EET pathway of G.s integrated with the energy metabolic pathway of C.i and thereafter discharged the C.i cell for NADH oxidation; such process contributed to the formation of proton motive force for the energy generation of C.i; at the same time, the electrons transferred into G.s and finally used for the reduction of extracellular electron acceptors with the energy generated in G.s concomitantly; here, the two species formed an energetic coupling that enabled both ethanol oxidation and extracellular electron acceptor reduction synchronously; Cyts is cytochromes
